Regulon: SrlR regulon
Species: Salmonella typhimurium LT2
Database: RegPrecise 3
Biological process: Sorbitol utilization
Effector: Sorbitol-6-phosphate
Regulator family: DeoR
Regulator locus tag: STM2837
Regulog: SrlR - Enterobacteriales
Regulator type: Transcription factor
Regulation mode: repressor
Size: 7 genes in 1 operons
Method: comparative genomics reconstruction; positions are relative to the first gene's start codon

Regulated operons:
Operon srlA-srlE-srlB-srlD-srlM-srlR-gutQ
  Site: ATCTTTCA-(13)-TTCTTTTA at -122 (score 8.2)
  srlA (STM2832): PTS system, glucitol/sorbitol-specific IIC component (EC 2.7.1.69)
  srlE (STM2833): PTS system, glucitol/sorbitol-specific IIB component and second of two IIC components (EC 2.7.1.69)
  srlB (STM2834): PTS system, glucitol/sorbitol-specific IIA component (EC 2.7.1.69)
  srlD (STM2835): Sorbitol-6-phosphate 2-dehydrogenase (EC 1.1.1.140)
  srlM (STM2836): Glucitol operon activator protein
  srlR (STM2837): transcriptional repressor for glucitol operon (DeoR family)
  gutQ (STM2838.S): putative sugar phosphate isomerase
